Selenocysteinyl-tRNA(Sec) biosynthesis in Methylacidiphilum infernorum (isolate V4) (Methylokorus infernorum (strain V4))

Class: Aminoacyl-tRNA biosynthesis

Sub-pathway: L-seryl-tRNA(Sec) from L-serine and tRNA(Sec)
Step 1 of 1: Serine--tRNA ligase, gene serS (Minf_1723), UniProt B3DX68, EC 6.1.1.11
  tRNA(Ser) + L-serine + ATP = L-seryl-tRNA(Ser) + AMP + diphosphate + H(+) [RHEA:12292]
  tRNA(Sec) + L-serine + ATP = L-seryl-tRNA(Sec) + AMP + diphosphate + H(+) [RHEA:42580]
  Location: Cytoplasm
  Evidence for the pathway: by sequence model
